# ADAM21
Organism: Homo sapiens
Identifier: Q9UKJ8
Protein name: Disintegrin and metalloproteinase domain-containing protein 21

Regulation collected from pathway and interaction resources:
FLT4 (Vascular endothelial growth factor receptor 3) acts on ADAM21 [Cellinker; PMID 32589946]

Intercellular roles and location: adhesion, cell adhesion, cell surface, cell surface enzyme, ecm regulator, extracellular, plasma membrane, plasma membrane transmembrane, receptor, transmembrane, transmembrane predicted